Pathway figure: Mechanisms of immunoglobulin class-switch recombination
Paper: Lymphocytes in action. Symposium on Lymphocyte Activation and Signalling. Woong-Kyung Suh, et al. EMBO Rep. 2008 Sep;9(9):841-846. PMC2529354, F2
Text mining of the figure suggests these Homo sapiens genes: RPA3, ATP6AP1, UNG, MAN2C1, RPA1, RPA2

Caption: Mechanisms of immunoglobulin class-switch recombination. Transcription through S regions (that are G-rich on the non-template strand) generates RNA:DNA hybrid structures such as R-loops in which the RNA (orange line) hybridizes stably to the template strand, looping out the non-template strand as single-stranded DNA (step 1). AID deaminates cytidines to uridines on single-strand DNA (step 2). The DNA-glycosylase, UNG, removes uracil bases from DNA to create abasic sites that are subsequently processed by APE1 to generate nicks. Mismatch-repair proteins can also process deaminated residues, and generate nicks and gaps in the DNA. Closely spaced nicks on opposite strands generate DSBs (step 3). The mechanism that deaminates the template strand is not well understood. DSBs on two S regions are synapsed and joined both by components of the classical non-homologous end-joining proteins and by a robust microhomology-mediated alternative end-joining pathway (step 4). The activity of AID is regulated at several levels. AID phosphorylated at Ser 38 interacts with the single-strand DNA-binding replication protein A to promote CSR (step 5). MicroRNA 155 (miR-155) binds to the 3′ untranslated region (UTR) of AID messenger RNA (mRNA) to regulate AID levels (step 6). Ikaros participates in regulating germline transcription of Sγ2b and Sγ2a (step 7). AID, activation-induced deaminase; APE1, apurinic/apyrimidinic endonuclease 1; CSR, class-switch recombination; DSBs, double-strand breaks; IgH, immunoglobulin H; MMR, mismatch repair; NHEJ, non-homologous DNA end-joining; ORF, open reading frame; RPA, replication protein A; UNG, uracil-DNA glycosylase.
